Curated chemical-gene interactions, Comparative Toxicogenomics Database (part 20 of 27)
Organism: Mus musculus

- [the compound deficiency co-treated with Choline deficiency co-treated with Folic Acid deficiency] results in decreased expression of RFX4 mRNA (PMID 20938992)
- [the compound deficiency co-treated with Choline deficiency co-treated with Folic Acid deficiency] results in decreased methylation of RGL2 gene (PMID 20938992)
- [the compound deficiency co-treated with Choline deficiency co-treated with Folic Acid deficiency] results in increased methylation of RGMB gene (PMID 20938992)
- [the compound deficiency co-treated with Choline deficiency co-treated with Folic Acid deficiency] results in increased expression of RGS1 mRNA (PMID 20938992)
- [the compound deficiency co-treated with Choline deficiency co-treated with Folic Acid deficiency] results in increased expression of RGS10 mRNA (PMID 20938992)
- [the compound deficiency co-treated with Choline deficiency co-treated with Folic Acid deficiency] results in increased expression of RGS14 mRNA (PMID 20938992)
- [the compound co-treated with Choline co-treated with Folic Acid co-treated with Betaine co-treated with Vitamin B 12 co-treated with Zinc] results in decreased expression of RGS16 mRNA (PMID 33549593)
- [the compound deficiency co-treated with Choline deficiency co-treated with Folic Acid deficiency] results in increased expression of RGS17 mRNA (PMID 20938992)
- [the compound deficiency co-treated with Choline deficiency co-treated with Folic Acid deficiency] results in increased expression of RGS18 mRNA (PMID 20938992)
- [the compound deficiency co-treated with Choline deficiency co-treated with Folic Acid deficiency] results in increased expression of RGS19 mRNA (PMID 20938992)
- [the compound deficiency co-treated with Choline deficiency co-treated with Folic Acid deficiency] results in increased expression of RGS2 mRNA (PMID 20938992)
- [the compound deficiency co-treated with Choline deficiency co-treated with Folic Acid deficiency] results in increased expression of RHBG mRNA (PMID 20938992)
- [the compound deficiency co-treated with Choline deficiency co-treated with Folic Acid deficiency] results in decreased methylation of RHEB gene (PMID 20938992)
- [the compound deficiency co-treated with Choline deficiency co-treated with Folic Acid deficiency] results in increased expression of RHEBL1 mRNA (PMID 20938992)
- [the compound deficiency co-treated with Choline deficiency co-treated with Folic Acid deficiency] results in increased methylation of RHEBL1 gene (PMID 20938992)
- [the compound deficiency co-treated with Choline deficiency co-treated with Folic Acid deficiency] results in decreased expression of RHOBTB2 mRNA (PMID 20938992)
- [the compound deficiency co-treated with Choline deficiency co-treated with Folic Acid deficiency] results in increased expression of RHOC mRNA (PMID 20938992)
- [the compound deficiency co-treated with Choline deficiency co-treated with Folic Acid deficiency] results in increased expression of RHOH mRNA (PMID 20938992)
- [the compound deficiency co-treated with Choline deficiency co-treated with Folic Acid deficiency] results in increased expression of RHOJ mRNA (PMID 20938992)
- [the compound deficiency co-treated with Choline deficiency co-treated with Folic Acid deficiency] results in decreased methylation of RHOT1 gene (PMID 20938992)
- [the compound deficiency co-treated with Choline deficiency co-treated with Folic Acid deficiency] results in increased expression of RIAN mRNA (PMID 20938992)
- [the compound deficiency co-treated with Choline deficiency co-treated with Folic Acid deficiency] results in decreased methylation of RIC8A gene (PMID 20938992)
- [the compound deficiency co-treated with Choline deficiency co-treated with Folic Acid deficiency] results in increased methylation of RIMS4 gene (PMID 20938992)
- [the compound deficiency co-treated with Choline deficiency co-treated with Folic Acid deficiency] results in increased expression of RIN1 mRNA (PMID 20938992)
- [the compound deficiency co-treated with Choline deficiency co-treated with Folic Acid deficiency] results in decreased methylation of RIN2 gene (PMID 20938992)
- [the compound deficiency co-treated with Choline deficiency co-treated with Folic Acid deficiency] results in increased methylation of RIN3 gene (PMID 20938992)
- [the compound deficiency co-treated with Choline deficiency co-treated with Folic Acid deficiency] results in decreased expression of RINT1 mRNA (PMID 20938992)
- [the compound deficiency co-treated with Choline deficiency co-treated with Folic Acid deficiency] results in increased methylation of RINT1 gene (PMID 20938992)
- [the compound deficiency co-treated with Choline deficiency co-treated with Folic Acid deficiency] results in increased methylation of RIPK4 gene (PMID 20938992)
- [the compound deficiency co-treated with Choline deficiency co-treated with Folic Acid deficiency] results in decreased methylation of RIPPLY2 gene (PMID 20938992)
- [the compound deficiency co-treated with Choline deficiency co-treated with Folic Acid deficiency] results in increased methylation of RIPPLY3 gene (PMID 20938992)
- [the compound deficiency co-treated with Choline deficiency co-treated with Folic Acid deficiency] results in increased methylation of RLIM gene (PMID 20938992)
- [the compound deficiency co-treated with Choline deficiency co-treated with Folic Acid deficiency] results in decreased methylation of RMI1 gene (PMID 20938992)
- [the compound deficiency co-treated with Choline deficiency co-treated with Folic Acid deficiency] results in increased expression of RNASE2A mRNA (PMID 20938992)
- [the compound deficiency co-treated with Choline deficiency co-treated with Folic Acid deficiency] results in decreased expression of RNASE4 mRNA (PMID 20938992)
- [the compound deficiency co-treated with Choline deficiency co-treated with Folic Acid deficiency] results in decreased methylation of RND2 gene (PMID 20938992)
- [the compound deficiency co-treated with Choline deficiency co-treated with Folic Acid deficiency] results in increased methylation of RNF113A2 gene (PMID 20938992)
- [the compound deficiency co-treated with Choline deficiency co-treated with Folic Acid deficiency] results in decreased methylation of and results in increased expression of RNF122 (PMID 20938992)
- [the compound deficiency co-treated with Choline deficiency co-treated with Folic Acid deficiency] results in decreased methylation of RNF122 gene (PMID 20938992)
- [the compound deficiency co-treated with Choline deficiency co-treated with Folic Acid deficiency] results in decreased methylation of RNF13 gene (PMID 20938992)
- [the compound deficiency co-treated with Choline deficiency co-treated with Folic Acid deficiency] results in increased methylation of RNF146 gene (PMID 20938992)
- [the compound deficiency co-treated with Choline deficiency co-treated with Folic Acid deficiency] results in increased expression of RNF180 mRNA (PMID 20938992)
- [the compound deficiency co-treated with Choline deficiency co-treated with Folic Acid deficiency] results in decreased methylation of RNF207 gene (PMID 20938992)
- [the compound deficiency co-treated with Choline deficiency co-treated with Folic Acid deficiency] results in decreased methylation of RNF208 gene (PMID 20938992)
- [the compound deficiency co-treated with Choline deficiency co-treated with Folic Acid deficiency] results in decreased methylation of RNF34 gene (PMID 20938992)
- [the compound deficiency co-treated with Choline deficiency co-treated with Folic Acid deficiency] results in decreased methylation of RNF38 gene (PMID 20938992)
- [the compound deficiency co-treated with Choline deficiency co-treated with Folic Acid deficiency] results in decreased methylation of RNF4 gene (PMID 20938992)
- [the compound deficiency co-treated with Choline deficiency co-treated with Folic Acid deficiency] results in decreased methylation of RNF44 gene (PMID 20938992)
- [the compound deficiency co-treated with Choline deficiency co-treated with Folic Acid deficiency] results in increased methylation of RNF6 gene (PMID 20938992)
- [the compound deficiency co-treated with Choline deficiency co-treated with Folic Acid deficiency] results in decreased methylation of RNF8 gene (PMID 20938992)
- [the compound deficiency co-treated with Choline deficiency co-treated with Folic Acid deficiency] results in increased methylation of RNPEP gene (PMID 20938992)
- [the compound deficiency co-treated with Choline deficiency co-treated with Folic Acid deficiency] results in decreased methylation of RO60 gene (PMID 20938992)
- [the compound deficiency co-treated with Choline deficiency co-treated with Folic Acid deficiency] results in increased expression of ROBO2 mRNA (PMID 20938992)
- [the compound deficiency co-treated with Choline deficiency co-treated with Folic Acid deficiency] results in increased methylation of RORA gene (PMID 20938992)
- [the compound deficiency co-treated with Choline deficiency co-treated with Folic Acid deficiency] results in increased methylation of RORB gene (PMID 20938992)
- [the compound deficiency co-treated with Choline deficiency co-treated with Folic Acid deficiency] results in increased expression of RPGR mRNA (PMID 20938992)
- [the compound deficiency co-treated with Choline deficiency co-treated with Folic Acid deficiency] results in increased expression of RPL21 mRNA (PMID 20938992)
- [the compound deficiency co-treated with Choline deficiency co-treated with Folic Acid deficiency] results in increased expression of RPL27A mRNA (PMID 20938992)
- [the compound deficiency co-treated with Choline deficiency co-treated with Folic Acid deficiency] results in decreased methylation of RPL30 gene (PMID 20938992)
- [the compound deficiency co-treated with Choline deficiency co-treated with Folic Acid deficiency] results in increased expression of RPL31 mRNA (PMID 20938992)
- [the compound deficiency co-treated with Choline deficiency co-treated with Folic Acid deficiency] results in decreased methylation of RPL9 gene (PMID 20938992)
- [the compound deficiency co-treated with Choline deficiency co-treated with Folic Acid deficiency] results in decreased methylation of RPS15 gene (PMID 20938992)
- [the compound deficiency co-treated with Choline deficiency co-treated with Folic Acid deficiency] results in increased expression of RPS20 mRNA (PMID 20938992)
- [the compound deficiency co-treated with Choline deficiency co-treated with Folic Acid deficiency] results in increased expression of RPS24 mRNA (PMID 20938992)
- [the compound deficiency co-treated with Choline deficiency co-treated with Folic Acid deficiency] results in decreased methylation of RPS26 gene (PMID 20938992)
- [the compound deficiency co-treated with Choline deficiency co-treated with Folic Acid deficiency] results in decreased methylation of RPS4X gene (PMID 20938992)
- [the compound deficiency co-treated with Choline deficiency co-treated with Folic Acid deficiency] results in increased expression of RPS6 mRNA (PMID 20938992)
- [the compound deficiency co-treated with Choline deficiency co-treated with Folic Acid deficiency] results in increased expression of RPS6KA3 mRNA (PMID 20938992)
- [the compound deficiency co-treated with Choline deficiency co-treated with Folic Acid deficiency] results in increased methylation of RPS6KC1 gene (PMID 20938992)
- [the compound deficiency co-treated with Choline deficiency co-treated with Folic Acid deficiency] results in decreased methylation of RPS7 gene (PMID 20938992)
- [the compound deficiency co-treated with Choline deficiency co-treated with Folic Acid deficiency] results in increased expression of RPSA mRNA (PMID 20938992)
- [the compound deficiency co-treated with Choline deficiency co-treated with Folic Acid deficiency] results in increased expression of RPUSD1 mRNA (PMID 20938992)
- [the compound deficiency co-treated with Choline deficiency co-treated with Folic Acid deficiency] results in increased expression of RRAD mRNA (PMID 20938992)
- [the compound deficiency co-treated with Choline deficiency co-treated with Folic Acid deficiency] results in decreased methylation of RRAGC gene (PMID 20938992)
- [the compound deficiency co-treated with Choline deficiency co-treated with Folic Acid deficiency] results in increased expression of RRAGD mRNA (PMID 20938992)
- [the compound deficiency co-treated with Choline deficiency co-treated with Folic Acid deficiency] results in decreased expression of RRBP1 mRNA (PMID 20938992)
- [the compound co-treated with Choline co-treated with Folic Acid co-treated with Betaine co-treated with Vitamin B 12 co-treated with Zinc co-treated with Phenobarbital] results in increased expression of RRM2 mRNA (PMID 33549593)
- [the compound deficiency co-treated with Choline deficiency co-treated with Folic Acid deficiency] results in decreased methylation of RRP1 gene (PMID 20938992)
- [the compound deficiency co-treated with Choline deficiency co-treated with Folic Acid deficiency] results in decreased methylation of RSF1 gene (PMID 20938992)
- [the compound deficiency co-treated with Choline deficiency co-treated with Folic Acid deficiency] results in decreased methylation of RSPH1 gene (PMID 20938992)
- [the compound deficiency co-treated with Choline deficiency co-treated with Folic Acid deficiency] results in decreased methylation of RTBDN gene (PMID 20938992)
- [the compound deficiency co-treated with Choline deficiency co-treated with Folic Acid deficiency] results in increased methylation of RTKN gene (PMID 20938992)
- [the compound deficiency co-treated with Choline deficiency co-treated with Folic Acid deficiency] results in decreased methylation of RTL6 gene (PMID 20938992)
- [the compound deficiency co-treated with Choline deficiency co-treated with Folic Acid deficiency] results in decreased methylation of RTN4 gene (PMID 20938992)
- [the compound deficiency co-treated with Choline deficiency co-treated with Folic Acid deficiency] results in increased expression of RTN4 mRNA (PMID 20938992)
- [the compound deficiency co-treated with Choline deficiency co-treated with Folic Acid deficiency] results in decreased expression of RTP3 mRNA (PMID 20938992)
- [the compound deficiency co-treated with Choline deficiency co-treated with Folic Acid deficiency] results in decreased methylation of RUFY2 gene (PMID 20938992)
- [the compound deficiency co-treated with Choline deficiency co-treated with Folic Acid deficiency] results in increased methylation of RUNDC3A gene (PMID 20938992)
- [the compound deficiency co-treated with Choline deficiency co-treated with Folic Acid deficiency] results in increased expression of RUNX1 mRNA (PMID 20938992)
- [the compound deficiency co-treated with Choline deficiency co-treated with Folic Acid deficiency] results in increased methylation of RUNX1 gene (PMID 20938992)
- [the compound deficiency co-treated with Choline deficiency co-treated with Folic Acid deficiency] results in increased expression of RUNX1T1 mRNA (PMID 20938992)
- [the compound deficiency co-treated with Choline deficiency co-treated with Folic Acid deficiency] results in increased expression of RUNX2 mRNA (PMID 20938992)
- [the compound deficiency co-treated with Choline deficiency co-treated with Folic Acid deficiency] results in increased expression of RWDD2A mRNA (PMID 20938992)
- [the compound deficiency co-treated with Choline deficiency co-treated with Folic Acid deficiency] results in increased methylation of RXRA gene (PMID 20938992)
- [the compound deficiency co-treated with Choline deficiency co-treated with RXRA gene mutant form] results in increased expression of SREBF2 mRNA (PMID 18952117)
- [the compound deficiency co-treated with Choline deficiency co-treated with RXRA gene mutant form] results in increased expression of TNF mRNA (PMID 18952117)
- [the compound deficiency co-treated with Choline deficiency co-treated with Folic Acid deficiency] results in increased expression of RYR1 mRNA (PMID 20938992)
- [the compound deficiency co-treated with Choline deficiency co-treated with Folic Acid deficiency] results in decreased methylation of RYR2 gene (PMID 20938992)
- [the compound deficiency co-treated with Choline deficiency co-treated with Folic Acid deficiency] results in increased expression of S100A11 mRNA (PMID 20938992)
- [the compound deficiency co-treated with Choline deficiency co-treated with Folic Acid deficiency] results in increased expression of S100A14 mRNA (PMID 20938992)
- [the compound deficiency co-treated with Choline deficiency co-treated with Folic Acid deficiency] results in increased expression of S100A4 mRNA (PMID 20938992)
- [the compound deficiency co-treated with Choline deficiency co-treated with Folic Acid deficiency] results in increased expression of S100A6 mRNA (PMID 20938992)
- [Choline deficiency co-treated with Folic Acid deficiency co-treated with the compound deficiency] results in increased expression of S100A8 mRNA (PMID 29127188)
- [the compound co-treated with Choline co-treated with Folic Acid co-treated with Betaine co-treated with Vitamin B 12 co-treated with Zinc co-treated with Phenobarbital] results in increased expression of S100A8 mRNA (PMID 33549593)
- [the compound deficiency co-treated with Choline deficiency co-treated with Folic Acid deficiency] results in increased expression of S100A8 mRNA (PMID 20938992)
- [the compound deficiency co-treated with Choline deficiency co-treated with Folic Acid deficiency] results in increased expression of S100A9 mRNA (PMID 20938992)
- [the compound deficiency co-treated with Choline deficiency co-treated with Dietary Fats co-treated with cyanoginosin LR] results in increased expression of S100B protein (PMID 34416350)
- [the compound deficiency co-treated with Choline deficiency co-treated with Folic Acid deficiency] results in increased expression of S100G mRNA (PMID 20938992)
- [the compound deficiency co-treated with Choline deficiency co-treated with Folic Acid deficiency] results in decreased methylation of S1PR3 gene (PMID 20938992)
- [the compound deficiency co-treated with Choline deficiency co-treated with Folic Acid deficiency] results in increased methylation of SACS gene (PMID 20938992)
- [the compound deficiency co-treated with Choline deficiency co-treated with Folic Acid deficiency] results in decreased methylation of SAFB2 gene (PMID 20938992)
- [the compound deficiency co-treated with Choline deficiency co-treated with Folic Acid deficiency] results in decreased methylation of SALL1 gene (PMID 20938992)
- [the compound deficiency co-treated with Choline deficiency co-treated with Folic Acid deficiency] results in decreased methylation of and results in increased expression of SAMD14 (PMID 20938992)
- [the compound deficiency co-treated with Choline deficiency co-treated with Folic Acid deficiency] results in increased expression of SAMD14 mRNA (PMID 20938992)
- [the compound deficiency co-treated with Choline deficiency co-treated with Folic Acid deficiency] results in increased methylation of SAMD14 gene (PMID 20938992)
- [the compound deficiency co-treated with Choline deficiency co-treated with Folic Acid deficiency] results in decreased methylation of SAMD4 gene (PMID 20938992)
- [the compound deficiency co-treated with Choline deficiency co-treated with Folic Acid deficiency] results in increased methylation of SAMD8 gene (PMID 20938992)
- [the compound deficiency co-treated with Choline deficiency co-treated with Folic Acid deficiency] results in increased expression of SAMM50 mRNA (PMID 20938992)
- [the compound deficiency co-treated with Choline deficiency co-treated with Folic Acid deficiency] results in decreased expression of SAP18 mRNA (PMID 20938992)
- [the compound deficiency co-treated with Choline deficiency co-treated with Folic Acid deficiency] results in decreased methylation of SAP30BP gene (PMID 20938992)
- [the compound deficiency co-treated with Choline deficiency co-treated with Folic Acid deficiency] results in increased methylation of SAP30L gene (PMID 20938992)
- [the compound deficiency co-treated with Choline deficiency co-treated with Folic Acid deficiency] results in decreased methylation of SAR1A gene (PMID 20938992)
- [the compound deficiency co-treated with Choline deficiency co-treated with Folic Acid deficiency] results in increased methylation of SART1 gene (PMID 20938992)
- [the compound deficiency co-treated with Choline deficiency co-treated with Folic Acid deficiency] results in increased expression of SAT1 mRNA (PMID 20938992)
- [the compound deficiency co-treated with Choline deficiency co-treated with Folic Acid deficiency] results in increased expression of SBNO2 mRNA (PMID 20938992)
- [the compound deficiency co-treated with Choline deficiency co-treated with Folic Acid deficiency] results in increased expression of SBSN mRNA (PMID 20938992)
- [the compound deficiency co-treated with Choline deficiency co-treated with Folic Acid deficiency] results in increased methylation of SCAF11 gene (PMID 20938992)
- [the compound deficiency co-treated with Choline deficiency co-treated with Folic Acid deficiency] results in increased expression of SCAMP5 mRNA (PMID 20938992)
- [the compound deficiency co-treated with Choline deficiency co-treated with Folic Acid deficiency] results in decreased methylation of SCAND1 gene (PMID 20938992)
- [the compound deficiency co-treated with Choline deficiency co-treated with Folic Acid deficiency] results in increased expression of SCARA3 mRNA (PMID 20938992)
- [the compound deficiency co-treated with Choline deficiency co-treated with Folic Acid deficiency] results in increased expression of SCARA5 mRNA (PMID 20938992)
- [the compound deficiency co-treated with Choline deficiency co-treated with Folic Acid deficiency] results in increased methylation of SCARB1 gene (PMID 20938992)
- [the compound deficiency co-treated with Choline deficiency co-treated with Folic Acid deficiency] results in increased methylation of SCARB2 gene (PMID 20938992)
- [the compound deficiency co-treated with Choline deficiency co-treated with Folic Acid deficiency] results in increased expression of SCCPDH mRNA (PMID 20938992)
- 5-(3-methoxy-5-(4-methoxystyryl)phenoxy)-2,2-dimethylpentanoic acid analog inhibits the reaction [[the compound deficiency co-treated with Choline deficiency] results in increased expression of SCD1 mRNA] (PMID 30745416)
- 5-(3-methoxy-5-(4-methoxystyryl)phenoxy)-2,2-dimethylpentanoic acid analog inhibits the reaction [[the compound deficiency co-treated with Choline deficiency] results in increased expression of SCD1 protein] (PMID 30745416)
- alisol A 24-acetate inhibits the reaction [[the compound deficiency co-treated with Choline deficiency] results in increased expression of SCD1 protein] (PMID 27773935)
- Chenodeoxycholic Acid inhibits the reaction [[the compound deficiency co-treated with Choline deficiency] results in increased expression of SCD1 protein] (PMID 27773935)
- [Choline deficiency co-treated with Folic Acid deficiency co-treated with the compound deficiency] results in decreased expression of SCD1 mRNA (PMID 29127188)
- [Choline deficiency co-treated with the compound deficiency] results in decreased expression of SCD1 mRNA (PMID 25178843)
- [the compound deficiency co-treated with Choline deficiency] results in increased expression of SCD1 mRNA (PMID 30745416)
- [the compound deficiency co-treated with Choline deficiency] results in increased expression of SCD1 protein (PMID 27773935, 30745416)
- pregna-4,17-diene-3,16-dione inhibits the reaction [alisol A 24-acetate inhibits the reaction [[the compound deficiency co-treated with Choline deficiency] results in increased expression of SCD1 protein]] (PMID 27773935)
- [Smoke co-treated with the compound deficiency co-treated with Choline deficiency co-treated with Dietary Fats] results in decreased expression of SCD1 mRNA (PMID 31678261)
- [the compound deficiency co-treated with Choline deficiency co-treated with Folic Acid deficiency] results in increased expression of SCD2 mRNA (PMID 20938992, 22872676)
- [the compound deficiency co-treated with Choline deficiency co-treated with Folic Acid deficiency] results in decreased methylation of SCFD1 gene (PMID 20938992)
- [the compound deficiency co-treated with Choline deficiency co-treated with Folic Acid deficiency] results in increased expression of SCFD1 mRNA (PMID 20938992)
- [the compound deficiency co-treated with Choline deficiency co-treated with Folic Acid deficiency] results in increased expression of SCFD2 mRNA (PMID 20938992)
- [the compound deficiency co-treated with Choline deficiency co-treated with Folic Acid deficiency] results in decreased methylation of SCHIP1 gene (PMID 20938992)
- [the compound deficiency co-treated with Choline deficiency co-treated with Folic Acid deficiency] results in increased expression of SCLY mRNA (PMID 20938992)
- [the compound deficiency co-treated with Choline deficiency co-treated with Folic Acid deficiency] results in decreased methylation of SCN5A gene (PMID 20938992)
- [the compound deficiency co-treated with Choline deficiency co-treated with Folic Acid deficiency] results in decreased methylation of SCN8A gene (PMID 20938992)
- [the compound deficiency co-treated with Choline deficiency co-treated with Folic Acid deficiency] results in decreased methylation of SCRT1 gene (PMID 20938992)
- [the compound deficiency co-treated with Choline deficiency co-treated with Folic Acid deficiency] results in increased expression of SCUBE1 mRNA (PMID 20938992)
- [the compound deficiency co-treated with Choline deficiency co-treated with Folic Acid deficiency] results in increased expression of SCX mRNA (PMID 20938992)
- [the compound deficiency co-treated with Choline deficiency co-treated with Folic Acid deficiency] results in decreased methylation of SCYL1 gene (PMID 20938992)
- [the compound deficiency co-treated with Choline deficiency co-treated with Folic Acid deficiency] results in decreased expression of SDC4 mRNA (PMID 20938992)
- [the compound deficiency co-treated with Choline deficiency co-treated with Folic Acid deficiency] results in increased expression of SDCBP2 mRNA (PMID 20938992)
- [the compound deficiency co-treated with Choline deficiency co-treated with Folic Acid deficiency] results in increased methylation of SDCCAG8 gene (PMID 20938992)
- [the compound deficiency co-treated with Choline deficiency co-treated with Folic Acid deficiency] results in decreased methylation of SDF2L1 gene (PMID 20938992)
- [the compound deficiency co-treated with Choline deficiency co-treated with Folic Acid deficiency] results in decreased expression of SDHA mRNA (PMID 20938992)
- [the compound deficiency co-treated with Choline deficiency co-treated with Folic Acid deficiency] results in decreased methylation of SDHB gene (PMID 20938992)
- [the compound deficiency co-treated with Choline deficiency co-treated with Folic Acid deficiency] results in increased methylation of SDK2 gene (PMID 20938992)
- [the compound deficiency co-treated with Choline deficiency co-treated with Folic Acid deficiency] results in decreased expression of SDR9C7 mRNA (PMID 20938992)
- [the compound deficiency co-treated with Choline deficiency co-treated with Folic Acid deficiency] results in increased methylation of SEC11A gene (PMID 20938992)
- [the compound deficiency co-treated with Choline deficiency co-treated with Folic Acid deficiency] results in decreased methylation of SEC23B gene (PMID 20938992)
- 3,4,5,3',4'-pentachlorobiphenyl promotes the reaction [[the compound deficiency co-treated with Choline deficiency] results in increased expression of SELE protein] (PMID 28973532)
- [the compound deficiency co-treated with Choline deficiency] results in increased expression of SELE protein (PMID 28973532)
- [the compound deficiency co-treated with Choline deficiency co-treated with Folic Acid deficiency] results in increased methylation of SELENOM gene (PMID 20938992)
- [the compound deficiency co-treated with Choline deficiency co-treated with Folic Acid deficiency] results in increased expression of SELENON mRNA (PMID 20938992)
- 3,4,5,3',4'-pentachlorobiphenyl promotes the reaction [[the compound deficiency co-treated with Choline deficiency] results in increased expression of SELP protein] (PMID 28973532)
- [the compound deficiency co-treated with Choline deficiency co-treated with aroclor 1260] results in increased expression of SELP protein (PMID 28163111)
- [the compound deficiency co-treated with Choline deficiency] results in increased expression of SELP protein (PMID 28973532)
- [the compound deficiency co-treated with Choline deficiency co-treated with Folic Acid deficiency] results in increased expression of SELPLG mRNA (PMID 20938992)
- [the compound deficiency co-treated with Choline deficiency co-treated with Folic Acid deficiency] results in increased methylation of SEM1 gene (PMID 20938992)
- [the compound deficiency co-treated with Choline deficiency co-treated with Folic Acid deficiency] results in decreased methylation of and results in increased expression of SEMA3B (PMID 20938992)

Compound: Methionine (MeSH D008715)
